Nr1h2 (MGI:MGI:1352463)
GO-CAM causal activity model. Organism: Mus musculus.

Annotated activities:
- Nr1h2 has DNA binding [direct assay: PMID 14739254]
- Nr1h2 has DNA-binding transcription factor activity [direct assay, genetic interaction: PMID 14739254, PMID 7760852]
- Nr1h2 acts causally upstream of or within lipid metabolic process [direct assay: PMID 14739254]
- Nr1h2 acts causally upstream of or within positive regulation of cholesterol efflux [genetic interaction: PMID 23931754]
- Nr1h2 acts causally upstream of or within regulation of DNA-templated transcription [direct assay: PMID 14739254]
- Nr1h2 acts causally upstream of or within regulation of transcription by RNA polymerase II [genetic interaction: PMID 7760852]
- Nr1h2 has nuclear receptor activity [direct assay: PMID 14739254]
- Nr1h2 has nuclear receptor binding [direct assay: PMID 7760852]
- Nr1h2 has protein binding; input Abca1 [physical interaction: PMID 23931754]
- Nr1h2 has protein binding [physical interaction: PMID 23931754]